iLF82_1304: tRNA Charging
Organism: Escherichia coli LF82
22 reactions and 23 genes.

- L-Alanine + ATP + TRNA(Ala) -> L-Alanyl-tRNA(Ala) + AMP + Diphosphate in the cytosol. Alanyl-tRNA synthetase (EC 6.1.1.7), encoded by alaS [LF82_0058].
- L-Arginine + ATP + TRNA(Arg) -> AMP + L-Arginyl-tRNA(Arg) + Diphosphate in the cytosol. Arginyl-tRNA synthetase (EC 6.1.1.19), encoded by argS [LF82_0128].
- L-Asparagine + ATP + TRNA Asn -> AMP + L-Asparaginyl-tRNA(Asn) + Diphosphate in the cytosol. Asparaginyl-tRNA synthetase (EC 6.1.1.22), encoded by asnS [LF82_0168].
- L-Aspartate + ATP + TRNA(Asp) -> AMP + L-Aspartyl-tRNA(Asp) + Diphosphate in the cytosol. Aspartyl-tRNA synthetase (EC 6.1.1.12, 6.1.1.23), encoded by aspS [LF82_0175].
- ATP + L-Cysteine + TRNA(Cys) -> AMP + L-Cysteinyl-tRNA(Cys) + Diphosphate in the cytosol. Cysteinyl-tRNA synthetase (EC 6.1.1.16, 6.1.1.15), encoded by cysS [LF82_0423].
- ATP + Glycine + TRNA(Gly) -> AMP + Glycyl-tRNA(Gly) + Diphosphate in the cytosol. Glycyl-tRNA synthetase (EC 6.1.1.14), encoded by glyS [LF82_0893] and glyQ [LF82_0892].
- ATP + L-Glutamine + TRNA(Gln) -> AMP + L-Glutaminyl-tRNA(Gln) + Diphosphate in the cytosol. Glutaminyl-tRNA synthetase (EC 6.1.1.18), encoded by glnS [LF82_0856].
- ATP + L-Isoleucine + TRNA(Ile) -> AMP + L-Isoleucyl-tRNA(Ile) + Diphosphate in the cytosol. Isoleucyl-tRNA synthetase (EC 6.1.1.5), encoded by iles [LF82_1096].
- ATP + L-Histidine + TRNA(His) -> AMP + L-Histidyl-tRNA(His) + Diphosphate in the cytosol. Histidyl-tRNA synthetase (EC 6.1.1.21), encoded by hisS [LF82_1011].
- ATP + L-Leucine + TRNA(Leu) -> AMP + L-Leucyl-tRNA(Leu) + Diphosphate in the cytosol. Leucyl-tRNA synthetase (EC 6.1.1.4), encoded by leuS [LF82_1186].
- ATP + L-Lysine + TRNA(Lys) -> AMP + L-Lysine-tRNA (Lys) + Diphosphate in the cytosol. Lysyl-tRNA synthetase (EC 6.1.1.6), encoded by lysS [LF82_1243].
- ATP + L-Methionine + TRNA(Met) -> AMP + L-Methionyl-tRNA (Met) + Diphosphate in the cytosol. Methionyl-tRNA synthetase (EC 6.1.1.10), encoded by metG [LF82_1322].
- 10-Formyltetrahydrofolate + L-Methionyl-tRNA (Met) -> N-Formylmethionyl-tRNA + H+ + 5,6,7,8-Tetrahydrofolate in the cytosol. Methionyl-tRNA formyltransferase (EC 2.1.2.9), encoded by fmt [LF82_0718].
- ATP + L-Phenylalanine + TRNA(Phe) -> AMP + L-Phenylalanyl-tRNA(Phe) + Diphosphate in the cytosol. Phenylalanyl-tRNA synthetase (EC 6.1.1.20), encoded by phet [LF82_1639] and phes [LF82_1638].
- ATP + L-Proline + TRNA(Pro) -> AMP + Diphosphate + L-Prolyl-tRNA(Pro) in the cytosol. Prolyl-tRNA synthetase (EC 6.1.1.15), encoded by proS [LF82_1734].
- ATP + L-Serine + TRNA(Ser) -> AMP + Diphosphate + L-Seryl-tRNA(Ser) in the cytosol. Seryl-tRNA synthetase (EC 6.1.1.11), encoded by serS [LF82_2118].
- ATP + L-Serine + TRNA(SeCys) -> AMP + Diphosphate + L-Seryl-tRNA(Sec) in the cytosol. Seryl-tRNA synthetase (selenocystein) (EC 6.1.1.11), encoded by serS [LF82_2118].
- Selenophosphate + L-Seryl-tRNA(Sec) -> H+ + Phosphate + L-Selenocysteinyl-tRNA(Sec) in the cytosol. Selenocysteine synthase (EC 2.9.1.1), encoded by selA [LF82_2110].
- ATP + L-Threonine + TRNA(Thr) -> AMP + Diphosphate + L-Threonyl-tRNA(Thr) in the cytosol. Threonyl-tRNA synthetase (EC 6.1.1.3), encoded by thrS [LF82_2262].
- ATP + TRNA(Tyr) + L-Tyrosine -> AMP + Diphosphate + L-Tyrosyl-tRNA(Tyr) in the cytosol. Tyrosyl-tRNA synthetase (EC 6.1.1.1), encoded by tyrS [LF82_2342].
- ATP + TRNA(Trp) + L-Tryptophan -> AMP + Diphosphate + L-Tryptophanyl-tRNA(Trp) in the cytosol. Tryptophanyl-tRNA synthetase (EC 6.1.1.2), encoded by trpS [LF82_2316].
- ATP + TRNA(Val) + L-Valine -> AMP + Diphosphate + L-Valyl-tRNA(Val) in the cytosol. Valyl-tRNA synthetase (EC 6.1.1.9), encoded by valS [LF82_2407].